Regulon: NarP regulon
Species: Shewanella sp MR-7
Database: RegPrecise 3
Biological process: Nitrate and nitrite respiration
Effector: Nitrite; Nitrate
Regulator family: LuxR
Regulator locus tag: Shewmr7_3365
Regulog: NarP - Shewanellaceae
Regulator type: Transcription factor
Regulation mode: activator (repressor)
Size: 41 genes in 20 operons
Method: comparative genomics reconstruction; positions are relative to the first gene's start codon

Regulated operons:
Operon narK
  Sites: TACCCCCTTGTAGATA at -238 (score 4.6); CACCCATTAAGGAGTA at -128 (score 4.4)
  narK (Shewmr7_2301): Nitrate/nitrite antiporter
Operon frdA-frdB
  Site: TACCCGTTAAGGAGCA at -19 (score 4.2)
  frdA (Shewmr7_3621): Fumarate reductase subunit A (EC 1.3.5.4)
  frdB (Shewmr7_3620): Fumarate reductase subunit B (EC 1.3.5.4)
Operon napE2-napD2-napA2-napB2-napC2
  Site: TACCGATTTGGAGGTA at -137 (score 4.4)
  napE2 (Shewmr7_2137): Periplasmic nitrate reductase component NapE
  napD2 (Shewmr7_2136): Periplasmic nitrate reductase component NapD
  napA2 (Shewmr7_2135): Periplasmic nitrate reductase precursor (EC 1.7.99.4)
  napB2 (Shewmr7_2134): Nitrate reductase cytochrome c550-type subunit
  napC2 (Shewmr7_2133): Cytochrome c-type protein NapC
Operon narQ-narP
  Site: TACCTCTTAGGGGGTA at -164 (score 5.1)
  narQ (Shewmr7_3364): Nitrate/nitrite sensor protein NarQ (EC 2.7.3.-)
  narP (Shewmr7_3365): Nitrate/nitrite response regulator protein NarP, LuxR family
Operon nrfA
  Site: TACCCCCTAAGAGGTA at -77 (score 5.2)
  nrfA (Shewmr7_3363): Nitrite reductase, cytochrome c(552) (EC 1.7.2.2)
Operon ompW
  Site: TACCTCAAAATAAGTA at -132 (score 4.8)
  ompW (Shewmr7_2668): Outer membrane protein W precursor
Operon SO4520
  Site: TACTCCATACGAGGTA at -95 (score 4.4)
  SO4520 (Shewmr7_3801): Coproporphyrinogen III oxidase, oxygen-independent
Operon napD-napA-napG-napH-napB
  Site: TACCTCTTGTGAGGTA at -118 (score 4.9)
  napD (Shewmr7_3317): Periplasmic nitrate reductase component NapD
  napA (Shewmr7_3318): Periplasmic nitrate reductase precursor (EC 1.7.99.4)
  napG (Shewmr7_3319): Periplasmic nitrate reductase, ferredoxin-type protein NapG
  napH (Shewmr7_3320): Periplasmic nitrate reductase, polyferredoxin NapH
  napB (Shewmr7_3321): Nitrate reductase cytochrome c550-type subunit
Operon SO3141
  Site: TACCTCCAAAGATATA at -215 (score 4.6)
  SO3141 (Shewmr7_1421): Nonaheme cytochrome c lipoprotein
Operon mtrC-mtrA-mtrB
  Site: TACCTCTTTAGAAATA at -203 (score 5.2)
  mtrC (Shewmr7_2578): Surface localized decaheme cytochrome c lipoprotein, MtrC
  mtrA (Shewmr7_2579): Periplasmic decaheme cytochrome c, MtrA
  mtrB (Shewmr7_2580): Outer membrane protein, MtrB
Operon adhB
  Site: TACCCCTTAATTGGTA at -68 (score 5.1)
  adhB (Shewmr7_2840): Alcohol dehydrogenase, iron-containing (EC 1.1.1.1)
Operon fccA
  Site: TAACCCTTATTAAGTA at -43 (score 4.7)
  fccA (Shewmr7_3215): Fumarate reductase flavoprotein subunit (EC 1.3.99.1)
Operon mtrF
  Site: TACCACTTTATAAGTA at -78 (score 4.9)
  mtrF (Shewmr7_2680): Decaheme cytochrome c MtrF
Operon omcA
  Site: TACCCCTAAAGAAATA at -179 (score 5.1)
  omcA (Shewmr7_2577): Surface localized decaheme cytochrome c lipoprotein, OmcA
Operon moaA-moaC-moaD-moaE-modA-modB-modC
  Site: TACCTGTTTGGGGGTA at -134 (score 4.6)
  moaA (Shewmr7_3748): Molybdenum cofactor biosynthesis protein MoaA
  moaC (Shewmr7_3747): Molybdenum cofactor biosynthesis protein MoaC
  moaD (Shewmr7_3746): Molybdenum cofactor biosynthesis protein MoaD
  moaE (Shewmr7_3745): Molybdenum cofactor biosynthesis protein MoaE
  modA (Shewmr7_3744): Molybdenum ABC transporter, substrate-binding protein (TC 3.A.1.8.1)
  modB (Shewmr7_3743): Molybdenum ABC transporter, permease protein (TC 3.A.1.8.1)
  modC (Shewmr7_3742): Molybdenum ABC transporter, ATP-binding protein (TC 3.A.1.8.1)
Operon narG-narH-narJ-narI
  Site: TACCTCTTAATAGTTC at -261 (score 4.3)
  narG (Shewmr7_2302): Respiratory nitrate reductase, alpha chain (EC 1.7.99.4)
  narH (Shewmr7_2303): Respiratory nitrate reductase, beta chain (EC 1.7.99.4)
  narJ (Shewmr7_2304): Respiratory nitrate reductase, delta chain (EC 1.7.99.4)
  narI (Shewmr7_2305): Respiratory nitrate reductase, gamma chain (EC 1.7.99.4)
Operon nnrS
  Site: TACTCATAAGGAGATA at -77 (score 4.4)
  nnrS (Shewmr7_2495): Heme-copper-containing inner membrane protein
Operon dnrN
  Site: TACTCCCTTAGAGATA at -127 (score 4.7)
  dnrN (Shewmr7_3627): Nitric oxide-dependent regulator DnrN
Operon crp
  Site: TAACTCTACAGAGTTA at -217 (score 4.2)
  crp (Shewmr7_3412): Cyclic AMP receptor protein, transcriptional regulator Crp
Operon omp35
  Site: TACCTCTTTAGTAGTA at -255 (score 5.1)
  omp35 (Shewmr7_0761): Outer membrane porin, predicted
